# TRPM8
Class: voltage-gated ion channel
Family: Transient Receptor Potential channels (TRP)
Genes: human TRPM8; mouse Trpm8; rat Trpm8

Ligands:
- Approved drug: (-)-menthol (activator; pEC50 4.6; human; inhibited by intracellular Ca2+; PMID 15306801)
- Approved drug: (-)-menthol (activator, partial agonist; pEC50 4.1-4.2; rat; PMID 11882888)
- Approved drug: (-)-menthol (activator, partial agonist; pEC50 4.0-5.4; mouse; PMID 15190109, 14757700)
- Approved drug: acoltremon (activator, full agonist, selective; pEC50 4.9; rat; PMID 18930858, 20816009)
- Approved drug: tacrolimus (activator, agonist; pEC50 4.8; human; PMID 30545944)
- Approved drug: Δ9-tetrahydrocannabinol (channel blocker, non-selective; human)
- Approved drug: cannabidiol (channel blocker, antagonist, non-selective; pIC50 5.6; rat; PMID 32880179)
- Approved drug: clotrimazole (channel blocker, non-selective; human)
- (+)-menthol (activator, partial agonist; pEC50 4.8; mouse; PMID 14757700)
- CPS125 (activator, full agonist, selective; pEC50 4.5; rat; PMID 20816009)
- PMD38 (activator, partial agonist; pEC50 4.5; mouse; PMID 14757700)
- WS-23 (activator, partial agonist; pEC50 4.4; mouse; PMID 14757700)
- WS-3 (activator, partial agonist; pEC50 5.4; mouse; PMID 14757700)
- WS-5 (activator, full agonist, selective; pEC50 4.6; rat; PMID 20816009)
- cooling agent 10 (activator, partial agonist; pEC50 5.2; mouse; PMID 14757700)
- eucalyptol (activator, partial agonist; pEC50 2.5; rat; PMID 11882888)
- eucalyptol (activator, partial agonist; pEC50 2.1; mouse; PMID 14757700)
- frescolat MGA (activator, partial agonist; pEC50 5.3; mouse; PMID 14757700)
- frescolat ML (activator, full agonist, selective; pEC50 3.8; rat; PMID 14757700, 20816009)
- frescolat ML (activator, partial agonist; pEC50 5.5; mouse; PMID 14757700)
- geraniol (activator, partial agonist; pEC50 2.2; mouse; PMID 14757700)
- hydroxycitronellal (activator, partial agonist; pEC50 1.7; mouse; PMID 14757700)
- icilin (activator, agonist; pEC50 6.7-6.9; mouse; PMID 15190109, 14757700)
- icilin (activator, full agonist, selective; pEC50 6.4; rat; Icilin activation is Ca2+-dependent.; PMID 11882888, 11893340, 19492038)
- isopulegol (activator, partial agonist; pEC50 4.2; mouse; PMID 14757700)
- linalool (activator, partial agonist; pEC50 2.2; mouse; PMID 14757700)
- KPR-5714 (antagonist, selective; pIC50 7.6; human; PMID 32102918)
- cannabigerol (antagonist; pIC50 6.8; rat; PMID 38408345)
- cannabigerol (antagonist; rat; PMID 21902175)
- cannabigeroquinone (antagonist; pIC50 5.5; rat; PMID 38408345)
- elismetrep (antagonist; pIC50 9.1; human)
- phytocannabinoid 6 [PMID: 38408345] (antagonist; pIC50 6.1; rat; PMID 38408345)
- 2-APB (channel blocker, antagonist, non-selective; pIC50 4.9-5.1; mouse; PMID 15194687, 21964764)
- 5-benzyloxytryptamine (channel blocker, non-selective; human)
- ACAA (channel blocker, non-selective; human)
- AMTB (channel blocker, non-selective; human; PMID 18562636)
- BCTC (channel blocker, antagonist, non-selective; pIC50 6.1; mouse; PMID 14757700)
- La3+ (channel blocker, non-selective; human)
- M8-B (channel blocker, pore blocker, selective; pIC50 7.2-8.1; rat; Inhibited activation by cold (IC50 = 7.8nM); icilin (IC50 = 26.9nM), or menthol (IC50 = 64.3nM) in a concentration-dependent manner.; PMID 22323721)
- NADA (channel blocker, non-selective; human)
- PBMC (channel blocker, inhibition; pIC50 9.3; rat; PMID 21984952)
- PF-05105679 (channel blocker, antagonist, selective; pIC50 7.0; human; PMID 25893043)
- anandamide (channel blocker, non-selective; human)
- capsazepine (channel blocker, antagonist, non-selective; pIC50 4.7; mouse; PMID 14757700)
- linoleic acid (channel blocker, non-selective; human)
- scutellarein (channel blocker; pIC50 5.8; human; PMID 33877504)
- thio-BCTC (channel blocker, antagonist; pIC50 5.5; mouse; PMID 14757700)
- thio-BCTC (channel blocker, inhibition; pIC50 5.5; rat; PMID 14757700, 17135413)